Organism: Burkholderia cenocepacia (strain HI2424)

Sub-pathway: malonyl-CoA from acetyl-CoA
Step 1 of 1: Acetyl-coenzyme A carboxylase carboxyl transferase subunit alpha, gene accA (Bcen2424_2076), UniProt A0K8K0, EC 2.1.3.15
  N(6)-carboxybiotinyl-L-lysyl-[protein] + acetyl-CoA = N(6)-biotinyl-L-lysyl-[protein] + malonyl-CoA [RHEA:54728]
  Location: Cytoplasm
  Evidence for the pathway: by sequence model

Pathway: malonyl-CoA biosynthesis (lipid metabolism) in Burkholderia cenocepacia (strain HI2424).
